diphenylmethyl selenocyanate
Mus musculus, Comparative Toxicogenomics Database, MeSH C495419

Interactions in context:
- diphenylmethyl selenocyanate inhibits the reaction [[Cisplatin results in increased expression of NOS2 protein] which results in increased chemical synthesis of Nitric Oxide] (PMID 20942565)
- diphenylmethyl selenocyanate inhibits the reaction [Cisplatin results in increased expression of PTGS2 protein] (PMID 20942565)
